MNXR167623: reaction in the MetaNetX namespace

Reaction: (3R)-hydroxy-(23Z,26Z,29Z,32Z)-octatriacontatetraenoyl-CoA (MNXM146008) + NADP(+) (MNXM5) = 3-oxo-(23Z,26Z,29Z,32Z)-octatriacontatetraenoyl-CoA (MNXM146101) + H(+) (MNXM1) + NADPH (MNXM738702)
Mass and charge balanced.
Compounds:
- (3R)-hydroxy-(23Z,26Z,29Z,32Z)-octatriacontatetraenoyl-CoA (MNXM146008; chebi:76440), C59H98N7O18P3S, charge -4, SMILES CCCCC/C=C\C/C=C\C/C=C\C/C=C\CCCCCCCCCCCCCCCCCCC[C@@H](O)CC(=O)SCCNC(=O)CCNC(=O)[C@H](O)C(C)(C)COP(=O)([O-])OP(=O)([O-])OC[C@H]1O[C@@H](N2C=NC3=C2N=CN=C3N)[C@H](O)[C@@H]1OP(=O)([O-])[O-]
- NADP(+) (MNXM5; chebi:58349), C21H25N7O17P3, charge -3, SMILES NC(=O)C1=CC=C[N+]([C@@H]2O[C@H](COP(=O)([O-])OP(=O)([O-])OC[C@H]3O[C@@H](N4C=NC5=C4N=CN=C5N)[C@H](OP(=O)([O-])[O-])[C@@H]3O)[C@@H](O)[C@H]2O)=C1
- 3-oxo-(23Z,26Z,29Z,32Z)-octatriacontatetraenoyl-CoA (MNXM146101; chebi:74294), C59H96N7O18P3S, charge -4, SMILES CCCCC/C=C\C/C=C\C/C=C\C/C=C\CCCCCCCCCCCCCCCCCCCC(=O)CC(=O)SCCNC(=O)CCNC(=O)[C@H](O)C(C)(C)COP(=O)([O-])OP(=O)([O-])OC[C@H]1O[C@@H](N2C=NC3=C2N=CN=C3N)[C@H](O)[C@@H]1OP(=O)([O-])[O-]
- H(+) (MNXM1; mnx:PROTON), H, charge 1, SMILES [H+]
- NADPH (MNXM738702; chebi:57783), C21H26N7O17P3, charge -4, SMILES NC(=O)C1=CN([C@@H]2O[C@H](COP(=O)([O-])OP(=O)([O-])OC[C@H]3O[C@@H](N4C=NC5=C4N=CN=C5N)[C@H](OP(=O)([O-])[O-])[C@@H]3O)[C@@H](O)[C@H]2O)C=CC1

The same reaction in each source database:
- Rhea 39419: 3-oxo-(23Z,26Z,29Z,32Z)-octatriacontatetraenoyl-CoA + NADPH + H(+) = (3R)-hydroxy-(23Z,26Z,29Z,32Z)-octatriacontatetraenoyl-CoA + NADP(+)
